Organism: Arabidopsis thaliana
Source: AraCyc 15.0

Reaction steps:
1. pyridoxine 5'-phosphate + H2O => pyridoxine + phosphate (EC 3.1.3.74)
   no enzyme is linked to this step in the database
   follows step 2
2. ATP + pyridoxine => H+ + ADP + pyridoxine 5'-phosphate (EC 2.7.1.35)
   enzyme: pyridoxal kinase, encoded by SOS4 (AT5G37850.1); evidence: experimental, PMID 12244454, 12068103, 11910005
   follows step 3, 4
3. oxygen + pyridoxine 5'-phosphate => hydrogen peroxide + pyridoxal 5'-phosphate (EC 1.4.3.5)
   enzyme: pyridoxamine-phosphate oxidase, encoded by AT5G49970.1; evidence: computational, experimental, PMID 17224143
   enzyme: pyridoxal 5'-phosphate synthase, encoded by AT2G46580.1; evidence: computational
   follows step 4, 5
4. H+ + NADPH + pyridoxal <=> NADP+ + pyridoxine (EC 1.1.1.65)
   enzyme: pyridoxine 4-dehydrogenase, encoded by AT2G27680.1, AT1G06690.1, AT5G53580.1; evidence: computational
   enzyme: pyridoxal reductase, encoded by PLR1; evidence: experimental, PMID 21533842
   follows step 5
5. ATP + pyridoxal => H+ + ADP + pyridoxal 5'-phosphate (EC 2.7.1.35)
   enzyme: pyridoxal kinase, encoded by SOS4 (AT5G37850.1); cofactors: Zn2+; Km ATP 98 µM, pyridoxal 688 µM; evidence: experimental, PMID 11910005, 12244454, 12068103
   follows step 9, 3
6. pyridoxamine 5'-phosphate + H2O => pyridoxamine + phosphate (EC 3.1.3.74)
   no enzyme is linked to this step in the database
   follows step 8, 7
7. ATP + pyridoxamine => H+ + ADP + pyridoxamine 5'-phosphate (EC 2.7.1.35)
   enzyme: pyridoxal kinase, encoded by SOS4 (AT5G37850.1); evidence: experimental, PMID 12244454, 11910005, 12068103
   follows step 8
8. oxygen + H2O + pyridoxamine 5'-phosphate => ammonium + hydrogen peroxide + pyridoxal 5'-phosphate (EC 1.4.3.5)
   enzyme: pyridoxamine-phosphate oxidase, encoded by AT5G49970.1; evidence: computational, experimental, PMID 17224143
   enzyme: pyridoxal 5'-phosphate synthase, encoded by AT2G46580.1; evidence: computational
   follows step 6
9. pyridoxal 5'-phosphate + H2O => pyridoxal + phosphate (EC 3.1.3.74)
   enzyme: pyridoxal phosphatase, encoded by AT5G02230.3, AT3G62040.1, AT5G59480.1, AT2G32150.1, AT5G59490.1; evidence: computational
   follows step 5, 3

Genes (11): SOS4, PPOX, AT2G46580, AT2G27680, AT1G06690, PLR1, AT5G02230, AT3G62040, AT5G59480, AT2G32150, AT5G59490

Pathway name: pyridoxal 5'-phosphate salvage II (plants)

Identifier: PWY-7204
Synonyms: vitamin B6 salvage (plants)
Pathway class: Vitamin B6 Biosynthesis
Evidence: experimental

Summary:
Vitamin B6 is a group term for pyridoxal (PL), pyridoxine (PN), pyridoxamine (PM) and their 5'-phosphorylated derivatives pyridoxal 5'-phosphate (PLP), pyridoxine 5'-phosphate (PNP) and pyridoxamine 5'-phosphate (PMP) which are also referred to as vitamers. Plants, fungi and bacteria possess the biosynthetic capability to produce vitamin B6 via a de novo PLP biosynthesis [PMID 17822383] however auxotrophic organisms such as mammalians require the external uptake of the non-phosphorylated vitamers which are then being converted to PLP in the intracellular vitamin B6 salvage pathway [PMID 15483325]. Pyridoxal 5'-phosphate is considered the active form of vitamin B6 and is involved as essential cofactor in amino acid biosynthetic pathways [PMID 7840669] [PMID 11402193] [PMID 11344332] and a diversity of other enzymatic reactions [PMID 17512961] [PMID 19145213]. 

In plants, PLP is known as cofactor of various key enzymes which play a role in ethylene biosynthesis [PMID 10557240], chlorophyll and tetrapyrrole synthesis [PMID 12767809], de novo sphingolipid biosynthesis [PMID 11171191] and carbohydrate metabolism [PMID 6778873]. Moreover, vitamers have been shown to have antioxidant properties impeding the formation of reactive oxygen species (ROS) and are considered to be involved in stress response pathways [PMID 10687384] [PMID 17227548] [PMID 19903353] [PMID 19145213]. 

The vitamin B6 salvage pathway for plants is very similar to the bacterial variant (see pyridoxal 5'-phosphate salvage I). Three enzymes from plants catalyzing main reactions in the salvage pathway have been characterized so far. The non-phophorylated vitamers PL, PN, and PM are phosphorylated to PLP, PNP, and PMP through pyridoxal kinase(s). So far the phosphorylation of pyridoxal to pyridoxal 5'-phosphate has been demonstrated in wheat and Arabidopsis. Although not tested as substrates in these experiments it is expected that the pyridoxal kinase works likewise with pyridoxine and pyridoxamine [PMID 12244454] [PMID 15499907]. The reverse reactions catalyzed by phosphatases have been suggested based on homologues of microbial and animal genes that exist in plant genomes but no enzymes have been reported yet. The formed phosphorylated vitamers, i.e. pyridoxine 5'-phosphate and pyridoxamine 5'-phosphate are converted to pyridoxal 5'-phosphate by the catalytic action of pyridoxine/pyrimidine 5'-phosphate oxidases [PMID 17224143] [PMID 7138019]. In addition, a pyridoxal reductase from Arabidopsis has been purified that catalyzes the NADPH-dependent reduction of pyridoxal to pyridoxine [PMID 21533842]. Hence, it appears that plants, with the vitamin B6 salvage pathway, maintain pools of the various vitamers and possess the ability to generate and recycle non-phosphorylated and phosphorylated forms which upon demand generate the active vitamin B6 pyridoxal 5'-phosphate.
